Pathway: Siderophore biosynthesis
Organism: Epichloe festucae (strain Fl1)

Class: Siderophore biosynthesis

Member: Nonribosomal peptide synthetase sidN, gene sidN, UniProt K7NCV2, EC 6.3.2.-
  Function: Nonribosomal peptide synthetase required for the biosynthetis of epichloenin A, an extracellular siderophore that plays a crucial role in endophyte-grass symbioses (PubMed:23658520). SidN assembles epichloenin A by activating and incorporating three trans-anhydromevalonylhydroxyornithine (trans-AMHO), 1 glutamine and 4 glycine moieties (PubMed:23658520). Trans-AMHO is produced from L-ornithine via 2 steps involving a L-ornithine N(5)-monooxygenase and an AHMO-N(5)-transacylase that have still to be identified (PubMed:23658520). The third adenylation domain (A3) of sidN incorporates the hydroxamate groups of the siderophore which forms an octahedral iron complex (PubMed:23658520). The other component amino acids are assembled by sidN adenylation domains A1 and A2 (PubMed:23658520).
  Evidence for the pathway: experimental (PMID:23658520)
